Pathway figure: Diagram of the structure of AdP
Paper: Apoptin‐derived peptide reverses cisplatin resistance in gastric cancer through the PI3K–AKT signaling pathway. Danyang Zhou, et al. Cancer Med. 2018 Apr;7(4):1369-1383. PMC5911602, F1
Possible Homo sapiens genes, matched automatically to the figure's text: WDTC1, PSAT1, LARS1, PHGDH, MFSD2A
